Pathway figure: TLRs signaling
Paper: Collaborative Action of Toll-Like and Nod-Like Receptors as Modulators of the Inflammatory Response to Pathogenic Bacteria. Javier Oviedo-Boyso, et al. Mediators Inflamm. 2014;2014:432785. PMC4267164, F1
Candidate Homo sapiens genes, from OCR of the figure and alias matching: TLR5, TLR4, TLR2, TLR6, TLR1, IRAK4, TIRAP, TRAF6, MYD88, TRAF3, TAB2, TAB1, TBK1, IRF7, IRF3
Candidate Mus musculus genes, from OCR of the figure and alias matching: Tlr11, Tlr5, Tlr2, Tlr6, Tlr1, Irak4, Tirap, Traf6, Tlr7, Myd88, Tlr9, Traf3, Tab2, Tab1, Tbk1, Irf7, Irf3

Caption: TLRs signaling. TLR signaling is activated in a MyD88-dependent (black arrows) and TRIF-dependent (blue arrows) manner. MyD88 signaling leads to NF-κB activation, while TRIF signaling leads to both IRF3 and NF-κB activation. In the MyD88-dependent ubiquitination of TRAF6 is important to activate MAPKs (JNK, p38 and ERK) or IKK complex to induce the translocation of NF-κB to the nucleus. The TRIF-dependent signaling pathway can activate NF-κB, IRF3, and IRF7.
